mir27a (ZFIN:ZDB-MIRNAG-050103-13)
Organism: Danio rerio
Type: Gene Ontology causal activity model

Annotated activities:
- mir27a acts causally upstream of or within miRNA-mediated post-transcriptional gene silencing [PMID 11679670]
- mir27a acts causally upstream of or within positive regulation of angiogenesis [PMID 22184411]